Organism: Buchnera aphidicola subsp. Schizaphis graminum (strain Sg)

Sub-pathway: heme O from protoheme
Step 1 of 1: Protoheme IX farnesyltransferase, gene cyoE (BUsg_452), UniProt Q8K997, EC 2.5.1.141
  heme b + (2E,6E)-farnesyl diphosphate + H2O = Fe(II)-heme o + diphosphate [RHEA:28070]
  Location: Cell membrane; Multi-pass membrane protein
  Function: Converts heme B (protoheme IX) to heme O by substitution of the vinyl group on carbon 2 of heme B porphyrin ring with a hydroxyethyl farnesyl side group.
  Evidence for the pathway: by sequence model

Pathway: heme O biosynthesis (porphyrin-containing compound metabolism) in Buchnera aphidicola subsp. Schizaphis graminum (strain Sg).
